Pathway figure: Scheme diagram of this study
Paper: Erianthridin suppresses non-small-cell lung cancer cell metastasis through inhibition of Akt/mTOR/p70S6K signaling pathway. Sutthaorn Pothongsrisit, et al. Sci Rep. 2021;11:6618. PMC7987990, F7

Caption: A Scheme diagram of this study. ETD suppresses lung cancer cell migration and invasion through inhibition of Akt/mTOR/p-p70S6Ksignaling pathway. This diagram was created with “Biorender.com”.
